MNXR199049: reaction in the MetaNetX namespace

Reaction: bergomottin (MNXM103047) = Epoxybergamottin (MNXM726261)
Not balanced or not checked.
Compounds:
- bergomottin (MNXM103047; chebi:70476), C21H22O4, charge 0, SMILES CC(C)=CCC/C(C)=C/COC1=C2C=COC2=CC2=C1C=CC(=O)O2
- Epoxybergamottin (MNXM726261; chebi:171796), C21H22O5, charge 0, SMILES C/C(=C\COC1=C2C=CC(=O)OC2=CC2=C1C=CO2)CCC1OC1(C)C

The same reaction in each source database:
- KEGG R12876: Bergamottin <=> Epoxybergamottin
